Possible Homo sapiens genes, matched automatically to the figure's text: KRAS, EGFR, SRC, BRAF, IGF1R, PDGFRB, FOS

Caption: Adaptive resistance to ERK1/2 pathway inhibition through feedback relief, de-repression of RTKs and activation of ERK5. Activation of ERK1/2 cascade is controlled by homeostatic negative feedback loops operating at various levels including ERK1/2-dependent phosphorylation and inhibition of RAF and RTKs. When ERK1/2 signalling is inhibited by RAFi, MEK1/2i or ERK1/2i these inhibitory feedback loops are lost, resulting in reactivation of the pathway; this is manifest as rapid pathway “rebound” after initial pathway inhibition. Many of these same RTKs are also able to activate the ERK5 pathway, consequently loss of ERK1/2 activity can result in activation of the ERK5 pathway. This is seen in: KRAS-mutant PDAC, where inhibition of ERK1/2 results in activation of EGFR and SRC-dependent activation of ERK5; BRAF-mutant melanoma where inhibition of ERK1/2 results in activation of IGF-1R and thence ERK5 and in NRAS-mutant melanoma where inhibition of MEK1/2 results in activation of PDGFRβ and thence ERK5. In such cases, co-administration of ERK1/2 pathway therapeutics and ERK5i may be indicated.
Paper: ERK5 Signalling and Resistance to ERK1/2 Pathway Therapeutics: The Path Less Travelled?. Simon J. Cook, et al. Front Cell Dev Biol. 2022;10:839997. PMC9315226, F3
Pathway figure: ERK5 Signalling and Resistance to ERK1/2 Pathway Therapeutics: The Path Less Travelled?
